Equation: a dicarboxylate + ATP + CoA = omega-dicarboxyl-CoA + AMP + diphosphate
Left side:
- a dicarboxylate [dicarboxylic acid dianion]: CHEBI:28965; formula C2O4R, charge -2; SMILES O=C([O-])*C(=O)[O-]
- ATP [ATP(4−)]: CHEBI:30616; formula C10H12N5O13P3, charge -4; SMILES Nc1ncnc2c1ncn2[C@@H]1O[C@H](COP(=O)([O-])OP(=O)([O-])OP(=O)([O-])[O-])[C@@H](O)[C@H]1O
- CoA [coenzyme A(4−)]: CHEBI:57287; formula C21H32N7O16P3S, charge -4; SMILES CC(C)(COP(=O)([O-])OP(=O)([O-])OC[C@H]1O[C@@H](n2cnc3c(N)ncnc32)[C@H](O)[C@@H]1OP(=O)([O-])[O-])[C@@H](O)C(=O)NCCC(=O)NCCS
Right side:
- omega-dicarboxyl-CoA [ω-carboxyacyl-CoA(5−)]: CHEBI:133241; formula C23H31N7O19P3SR, charge -5; SMILES CC(C)(COP(=O)([O-])OP(=O)([O-])OC[C@H]1O[C@@H](n2cnc3c(N)ncnc32)[C@H](O)[C@@H]1OP(=O)([O-])[O-])[C@@H](O)C(=O)NCCC(=O)NCCSC(=O)*C(=O)[O-]
- AMP [adenosine 5'-monophosphate(2−)]: CHEBI:456215; formula C10H12N5O7P, charge -2; SMILES Nc1ncnc2c1ncn2[C@@H]1O[C@H](COP(=O)([O-])[O-])[C@@H](O)[C@H]1O
- diphosphate [diphosphate(3−)]: CHEBI:33019; formula HO7P2, charge -3; SMILES O=P([O-])([O-])OP(=O)([O-])O
Reaction SMILES (left to right): O=C([O-])*C(=O)[O-].NC1=NC=NC2=C1N=CN2[C@@H]1O[C@H](COP(=O)([O-])OP(=O)([O-])OP(=O)([O-])[O-])[C@@H](O)[C@H]1O.CC(C)(COP(=O)([O-])OP(=O)([O-])OC[C@H]1O[C@@H](N2C=NC3=C2N=CN=C3N)[C@H](O)[C@@H]1OP(=O)([O-])[O-])[C@@H](O)C(=O)NCCC(=O)NCCS>>CC(C)(COP(=O)([O-])OP(=O)([O-])OC[C@H]1O[C@@H](N2C=NC3=C2N=CN=C3N)[C@H](O)[C@@H]1OP(=O)([O-])[O-])[C@@H](O)C(=O)NCCC(=O)NCCSC(=O)*C(=O)[O-].NC1=NC=NC2=C1N=CN2[C@@H]1O[C@H](COP(=O)([O-])[O-])[C@@H](O)[C@H]1O.O=P([O-])([O-])OP(=O)([O-])O
Status: approved, chemically balanced.
Specific form of: a carboxylate + ATP + CoA = an acyl-CoA + AMP + diphosphate (RHEA:24336)
General form of 8 reaction(s):
- heptanedioate + ATP + CoA = 6-carboxyhexanoyl-CoA + AMP + diphosphate (RHEA:14781)
- oxalate + ATP + CoA = oxalyl-CoA + AMP + diphosphate (RHEA:18293)
- malonate + ATP + CoA = malonyl-CoA + AMP + diphosphate (RHEA:32139)
- dodecanedioate + ATP + CoA = dodecanedioyl-CoA + AMP + diphosphate (RHEA:40239)
- decanedioate + ATP + CoA = decanedioyl-CoA + AMP + diphosphate (RHEA:40287)
- tetradecanedioate + ATP + CoA = tetradecanedioyl-CoA + AMP + diphosphate (RHEA:40291)
- hexadecanedioate + ATP + CoA = hexadecanedioyl-CoA + AMP + diphosphate (RHEA:40295)
- octanedioate + ATP + CoA = octanedioyl-CoA + AMP + diphosphate (RHEA:49600)

Literature: PMID:4062873

Enzyme classification: EC 6.2.1.23, dicarboxylate--CoA ligase
Gene Ontology function: GO:0047851 dicarboxylate-CoA ligase activity
Cross-references: MetaCyc DICARBOXYLATE--COA-LIGASE-RXN; KEGG R04157
Rhea entry RHEA:14289.
